putrescine biosynthesis II

Source: MetaCyc pathway diagram

Processes:
1. arg + H+ <=> CO2 + agmatine
   catalysed by: AdiA (needs or is activated by PLP) (inhibited by a guanido compound, a ureido compound, spermidine, L-ornithine, lys); SpeA; ADC; arginine decarboxylase; SpeA (needs or is activated by Mg2+ [outer membrane-bounded periplasmic space], PLP [outer membrane-bounded periplasmic space]) (inhibited by α-monofluoromethylarginine [outer membrane-bounded periplasmic space], α-monofluoromethylagmatine [outer membrane-bounded periplasmic space], α-difluoromethylarginine [outer membrane-bounded periplasmic space], α -ethynylagmatine [outer membrane-bounded periplasmic space], (E)-α-monofluoromethyldehydroarginine [outer membrane-bounded periplasmic space], spermidine [outer membrane-bounded periplasmic space], α -allenylagmatine [outer membrane-bounded periplasmic space], putrescine [outer membrane-bounded periplasmic space]); pyruvoyl-dependent arginine decarboxylase (arginine decarboxylase proenzyme cleavage product α subunit, arginine decarboxylase proenzyme cleavage product β subunit)
2. agmatine + H2O => N-carbamoylputrescine + ammonium
   catalysed by: agmatine deaminase; AguA (inhibited by iodoacetamide, Hg2+, p-chloromercuribenzoate); agmatine iminohydrolase
3. H2O + N-carbamoylputrescine + 2 H+ => CO2 + ammonium + putrescine
   catalysed by: N-carbamoylputrescine amidohydrolase; At2g27450; AguB (inhibited by p-chloromercuribenzoate, iodoacetamide, Hg2+)

Identifier: PWY-43
